Pathway: protein lipoylation via endogenous pathway
Organism: Aspergillus oryzae (strain ATCC 42149 / RIB 40) (Yellow koji mold)

Class: Protein modification

Sub-pathway: protein N(6)-(lipoyl)lysine from octanoyl-[acyl-carrier-protein]
Step 2 of 2: Lipoyl synthase, mitochondrial, gene AO090020000344, UniProt Q2U4H2, EC 2.8.1.8
  [[Fe-S] cluster scaffold protein carrying a second [4Fe-4S](2+) cluster] + N(6)-octanoyl-L-lysyl-[protein] + 2 oxidized [2Fe-2S]-[ferredoxin] + 2 S-adenosyl-L-methionine + 4 H(+) = [[Fe-S] cluster scaffold protein] + N(6)-[(R)-dihydrolipoyl]-L-lysyl-[protein] + 4 Fe(3+) + 2 hydrogen sulfide + 2 5'-deoxyadenosine + 2 L-methionine + 2 reduced [2Fe-2S]-[ferredoxin] [RHEA:16585]
  Cofactors: [4Fe-4S] cluster
  Location: Mitochondrion
  Function: Catalyzes the radical-mediated insertion of two sulfur atoms into the C-6 and C-8 positions of the octanoyl moiety bound to the lipoyl domains of lipoate-dependent enzymes, thereby converting the octanoylated domains into lipoylated derivatives.
  Evidence for the pathway: by sequence model
